prdx5 (ZFIN:ZDB-GENE-050522-159)
GO-CAM causal activity model. Organism: Danio rerio.

Annotated activities:
- prdx5 acts causally upstream of or within fin regeneration [expression pattern: PMID 22278371]